Pathway: pentose phosphate pathway
Organism: Aeropyrum pernix (strain ATCC 700893 / DSM 11879 / JCM 9820 / NBRC 100138 / K1)

Class: Carbohydrate degradation

Sub-pathway: D-ribose 5-phosphate from D-ribulose 5-phosphate (non-oxidative stage)
Step 1 of 1: Ribose-5-phosphate isomerase A, gene rpiA (APE_0665), UniProt Q9YEA9, EC 5.3.1.6
  aldehydo-D-ribose 5-phosphate = D-ribulose 5-phosphate [RHEA:14657]
  Evidence for the pathway: by sequence model
